Hyperprolinemia Type II (SMP0000360, PW000085)

Organism: Homo sapiens
Category: Metabolite Pathway / Disease

Reactions and transport:
1. Carbon dioxide + 2 Adenosine triphosphate + Ammonia + Water => Carbamoyl phosphate + Phosphoric acid + 2 Adenosine diphosphate; catalysed by Carbamoyl-phosphate synthase [ammonia], mitochondrial (CPS1); EC 6.3.4.16; in Mitochondrion
2. Carbamoyl phosphate + Ornithine => Citrulline + Phosphate; catalysed by Ornithine carbamoyltransferase, mitochondrial (OTC); EC 2.1.3.3; in Mitochondrial Matrix
3. Transport: 0 Citrulline [Mitochondrial Matrix] + Ornithine [Cytoplasm] => 0 Citrulline [Cytoplasm] + Ornithine [Mitochondrial Matrix]; transporter: Mitochondrial ornithine transporter 1 (SLC25A15)
4. L-Aspartic acid + Citrulline + Adenosine triphosphate => Adenosine monophosphate + Argininosuccinic acid + Pyrophosphate; catalysed by Argininosuccinate synthase (ASS1); EC 6.3.4.5; in Cytoplasm
5. 2 Argininosuccinic acid => Fumaric acid + L-Arginine; catalysed by Argininosuccinate lyase (ASL); EC 4.3.2.1; in Cytoplasm
6. L-Arginine + Water => Ornithine + Urea; catalysed by Arginase-1 (ARG1); EC 3.5.3.1; in Cytoplasm
7. 4 Oxygen + 2 L-Arginine + 3 NADPH => 2 Nitric oxide + 3 NADP + 2 N(omega)-Hydroxyarginine + 4 Water; catalysed by Nitric-oxide synthase, brain (NOS1); EC 1.14.13.39; in Cell Membrane
8. Glycine + L-Arginine <=> Guanidoacetic acid + Ornithine; catalysed by Glycine amidinotransferase, mitochondrial (GATM); EC 2.1.4.1; in Mitochondrial Matrix
9. Guanidoacetic acid + S-Adenosylmethionine => Creatine + S-Adenosylhomocysteine; catalysed by Guanidinoacetate N-methyltransferase (GAMT); EC 2.1.1.2; in Cytoplasm
10. Creatine + Adenosine triphosphate => Phosphocreatine + Adenosine diphosphate; catalysed by Creatine kinase B-type (CKB); EC 2.7.3.2; in Cytoplasm
11. L-Arginine + tRNA(Arg) + Adenosine triphosphate => Adenosine monophosphate + Pyrophosphate + L-Arginyl-tRNA(Arg); catalysed by Probable arginine--tRNA ligase, mitochondrial (RARS2); EC 6.1.1.19; in Mitochondrial Matrix
12. Oxoglutaric acid + Ornithine <=> L-Glutamic γ-semialdehyde + L-Glutamic acid; catalysed by Ornithine aminotransferase, mitochondrial (OAT); EC 2.6.1.13; in Mitochondrial Matrix
13. Water + L-Glutamic acid + NAD => Ammonia + Oxoglutaric acid + NADH; catalysed by Glutamate dehydrogenase 1, mitochondrial (GLUD1); EC 1.4.1.3; in Mitochondrial Matrix
14. L-Glutamic γ-semialdehyde + Water + NAD => L-Glutamic acid + NADH + Hydrogen Ion; catalysed by Delta-1-pyrroline-5-carboxylate dehydrogenase, mitochondrial (ALDH4A1); EC 1.2.1.88; in Mitochondrial Matrix
15. L-Glutamic γ-semialdehyde <=> 1-Pyrroline-5-carboxylic acid; spontaneous; in Mitochondrial Matrix
16. 2 Water + 1-Pyrroline-5-carboxylic acid + NAD <=> L-Glutamic acid + NADH; catalysed by Delta-1-pyrroline-5-carboxylate dehydrogenase, mitochondrial (ALDH4A1); EC 1.2.1.88; in Mitochondrial Matrix
17. 1-Pyrroline-5-carboxylic acid <=> L-Proline; catalysed by Proline dehydrogenase 1, mitochondrial (PRODH); EC 1.5.5.2; in Mitochondrial Matrix
18. L-Proline => D-Proline; in Cytosol
19. D-Proline + Water + Oxygen => 1-Pyrroline-2-carboxylic acid + Hydrogen peroxide + Ammonia; catalysed by D-amino-acid oxidase (DAO); EC 1.4.3.3; in Lysosome
20. Adenosine triphosphate + tRNA(Pro) + L-Proline => Adenosine monophosphate + L-Prolyl-tRNA(Pro) + Pyrophosphate; catalysed by Bifunctional glutamate/proline--tRNA ligase (EPRS1); EC 6.1.1.17; in Cytoplasm
21. L-Proline + NAD => 1-Pyrroline-5-carboxylic acid + NADH; catalysed by Pyrroline-5-carboxylate reductase 2 (PYCR2); EC 1.5.1.2; in Cytoplasm
22. Oxygen + Oxoglutaric acid + L-Proline => 4-Hydroxyproline + Carbon dioxide + Succinic acid; catalysed by Prolyl 4-hydroxylase (P4HA3); EC 1.14.11.2; in Cytoplasm
23. Water + 4-Hydroxyproline + Oxygen => 1-Pyrroline-4-hydroxy-2-carboxylate + Hydrogen peroxide + Ammonia; catalysed by D-amino-acid oxidase (DAO); EC 1.4.3.3; in Lysosome
24. 4-Hydroxyproline <=> Pyrroline hydroxycarboxylic acid; catalysed by Proline dehydrogenase 1, mitochondrial (PRODH); EC 1.5.5.2; in Mitochondrial Matrix
25. NAD + Water + Pyrroline hydroxycarboxylic acid => 4-Hydroxy-L-glutamic acid + NADPH; catalysed by Delta-1-pyrroline-5-carboxylate dehydrogenase, mitochondrial (ALDH4A1); EC 1.2.1.88; in Mitochondrion
26. Oxalacetic acid + 4-Hydroxy-L-glutamic acid => L-Aspartic acid + 4-Hydroxy-2-oxoglutaric acid; catalysed by Aspartate aminotransferase, cytoplasmic (GOT1); in Cytosol
27. 4-Hydroxy-L-glutamic acid <=> L-4-Hydroxyglutamate semialdehyde; catalysed by Proline dehydrogenase 1, mitochondrial (PRODH); EC 1.5.5.2; in Mitochondrion
28. NAD + 4-Hydroxy-L-glutamic acid + Water => NADPH + L-4-Hydroxyglutamate semialdehyde; catalysed by Delta-1-pyrroline-5-carboxylate dehydrogenase, mitochondrial (ALDH4A1); EC 1.2.1.88; in Mitochondrion
29. Pyrroline hydroxycarboxylic acid <=> L-4-Hydroxyglutamate semialdehyde; spontaneous; in Mitochondrion
30. 4-Hydroxyproline + NAD => NADH + Pyrroline hydroxycarboxylic acid; catalysed by Pyrroline-5-carboxylate reductase 2 (PYCR2); EC 1.5.1.2; in Cytoplasm

Linked pathways:
D-Arginine and D-Ornithine Metabolism (SMP0000036) via Ornithine, L-Arginine; Alanine Metabolism (SMP0000055) via L-Aspartic acid; Citric Acid Cycle (SMP0000057) via Fumaric acid

Proteins:
Delta-1-pyrroline-5-carboxylate dehydrogenase, mitochondrial (ALDH4A1, P30038); Ornithine aminotransferase, mitochondrial (OAT, P04181); Carbamoyl-phosphate synthase [ammonia], mitochondrial (CPS1, P31327); Probable arginine--tRNA ligase, mitochondrial (RARS2, Q5T160); Proline dehydrogenase 1, mitochondrial (PRODH, O43272); Bifunctional glutamate/proline--tRNA ligase (EPRS1, P07814); Prolyl 4-hydroxylase subunit alpha-3 (P4HA3, Q7Z4N8); Aspartate aminotransferase, cytoplasmic (GOT1, P17174); Pyrroline-5-carboxylate reductase 2 (PYCR2, Q96C36); Arginase-1 (ARG1, P05089); Argininosuccinate lyase (ASL, P04424); Glycine amidinotransferase, mitochondrial (GATM, P50440); Creatine kinase B-type (CKB, P12277); D-amino-acid oxidase (DAO, P14920); Argininosuccinate synthase (ASS1, P00966); Mitochondrial ornithine transporter 1 (SLC25A15, Q9Y619); Nitric oxide synthase, brain (NOS1, P29475); Ornithine carbamoyltransferase, mitochondrial (OTC, P00480); Guanidinoacetate N-methyltransferase (GAMT, Q14353); Glutamate dehydrogenase 1, mitochondrial (GLUD1, P00367)

Metabolites:
1-Pyrroline-2-carboxylic acid; 1-Pyrroline-4-hydroxy-2-carboxylate; 1-Pyrroline-5-carboxylic acid; 4-Hydroxy-2-oxoglutaric acid; 4-Hydroxy-L-glutamic acid; 4-Hydroxyproline; Adenosine diphosphate; Adenosine monophosphate; Adenosine triphosphate; Ammonia; Argininosuccinic acid; Carbamoyl phosphate; Carbon dioxide; Citrulline; Creatine; D-Proline; Fumaric acid; Glycine; Guanidoacetic acid; Hydrogen Ion; Hydrogen peroxide; L-4-Hydroxyglutamate semialdehyde; L-Arginine; L-Aspartic acid; L-Glutamic acid; L-Glutamic γ-semialdehyde; L-Proline; N(omega)-Hydroxyarginine; NAD; NADH; NADP; NADPH; Nitric oxide; Ornithine; Oxalacetic acid; Oxoglutaric acid; Oxygen; Phosphate; Phosphocreatine; Phosphoric acid; Pyrophosphate; Pyrroline hydroxycarboxylic acid; S-Adenosylhomocysteine; S-Adenosylmethionine; Succinic acid; Urea; Water

Description:
Hyperprolinemia Type II (HPII), also known as 1-pyrroline-5-carboxylate dehydrogenase deficiency, is an extremely rare inborn error of metabolism (IEM) and autosomal recessive disorder of the arginine and proline metabolism pathway. It is caused by a mutation in the ALDH4A1 gene (also called the P5CDH gene) that encodes the mitochondrial enzyme delta-1-pyrroline-5-carboxylate dehydrogenase. This enzyme is responsible for catalyzing the dehydrogenation of 1-pyrroline-5-carboxylic acid or L-glutamic gamma-semialdehyde into L-glutamic acid. If mutated, allows L-proline, 4-hydroxyproline and D-proline, compounds further upstream from these reactions, to accumulate. HPII is characterized by an accumulation of proline in the blood. Symptoms include hydroxyprolinuria and hyperglycinuria, and can include seizures and some amount of mental retardation. However, the disorder varies in severity and these symptoms may not be present in all individuals. There are no currently known treatments for HPII, and a reduced proline diet has not been shown to reduce symptoms. There are no current estimates for the frequency of this disorder.

References:
PMID 4972625, PMID 2624476, PMID 9700195, PMID 9590014, PMID 19030957, PMID 9806879, PMID 6194510, PMID 6321498, PMID 11941481, PMID 3391281, PMID 3463959, PMID 2644168, PMID 9711878, PMID 12955727, PMID 11474210, PMID 3426581, PMID 3377777, PMID 3399399, PMID 3456579, PMID 3816496, PMID 2507357, PMID 8621661